RHEA:18353: Na(+)/K(+)-exchanging ATPase

Enzyme classification: EC 7.2.2.13, Na(+)/K(+)-exchanging ATPase
Equation: 2 K(+)(out) + 3 Na(+)(in) + ATP + H2O = 2 K(+)(in) + 3 Na(+)(out) + ADP + phosphate + H(+)
Left side:
- 2 x K(+) [potassium(1+)] (outside): CHEBI:29103; formula K, charge 1; SMILES [K+]
- 3 x Na(+) [sodium(1+)] (inside): CHEBI:29101; formula Na, charge 1; SMILES [Na+]
- ATP [ATP(4−)]: CHEBI:30616; formula C10H12N5O13P3, charge -4; SMILES Nc1ncnc2c1ncn2[C@@H]1O[C@H](COP(=O)([O-])OP(=O)([O-])OP(=O)([O-])[O-])[C@@H](O)[C@H]1O
- H2O [water]: CHEBI:15377; formula H2O, charge 0; SMILES O
Right side:
- 2 x K(+) [potassium(1+)] (inside): CHEBI:29103; formula K, charge 1; SMILES [K+]
- 3 x Na(+) [sodium(1+)] (outside): CHEBI:29101; formula Na, charge 1; SMILES [Na+]
- ADP [ADP(3−)]: CHEBI:456216; formula C10H12N5O10P2, charge -3; SMILES Nc1ncnc2c1ncn2[C@@H]1O[C@H](COP(=O)([O-])OP(=O)([O-])[O-])[C@@H](O)[C@H]1O
- phosphate [hydrogenphosphate]: CHEBI:43474; formula HO4P, charge -2; SMILES O=P([O-])([O-])O
- H(+) [hydron]: CHEBI:15378; formula H, charge 1; SMILES [H+]
Reaction SMILES (left to right): [K+].[K+].[Na+].[Na+].[Na+].NC1=NC=NC2=C1N=CN2[C@@H]1O[C@H](COP(=O)([O-])OP(=O)([O-])OP(=O)([O-])[O-])[C@@H](O)[C@H]1O.[H]O[H]>>[K+].[K+].[Na+].[Na+].[Na+].NC1=NC=NC2=C1N=CN2[C@@H]1O[C@H](COP(=O)([O-])OP(=O)([O-])[O-])[C@@H](O)[C@H]1O.O=P([O-])([O-])O.[H+]
Status: approved, transport across a membrane, chemically balanced.
Gene Ontology function: GO:0005391 P-type sodium:potassium-exchanging transporter activity
Cross-references: Reactome R-HSA-936897.4; MetaCyc 3.6.3.9-RXN

Enzymes curated in Swiss-Prot (41 proteins, 21 organisms):
- Homo sapiens (Human): ATP1A1, Sodium/potassium-transporting ATPase subunit alpha-1 (P05023; experimental; PMID:35803952); ATP1A3, Sodium/potassium-transporting ATPase subunit alpha-3 (P13637; experimental; PMID:36075933); ATP1A2, Sodium/potassium-transporting ATPase subunit alpha-2 (P50993; experimental; PMID:33880529); ATP12A, Potassium-transporting ATPase alpha chain 2 (P54707; physiological direction left-to-right; experimental; PMID:11341842, PMID:9774385); ATP1A4, Sodium/potassium-transporting ATPase subunit alpha-4 (Q13733; physiological direction left-to-right; experimental; PMID:16861705)
- Rattus norvegicus (Rat): Atp1a1, Sodium/potassium-transporting ATPase subunit alpha-1 (P06685; physiological direction left-to-right; experimental; PMID:17939993, PMID:30388404); Atp1a2, Sodium/potassium-transporting ATPase subunit alpha-2 (P06686; by similarity); Atp1a3, Sodium/potassium-transporting ATPase subunit alpha-3 (P06687; by similarity); Atp12a, Potassium-transporting ATPase alpha chain 2 (P54708; physiological direction left-to-right; experimental; PMID:10644526, PMID:7560093); Atp1a4, Sodium/potassium-transporting ATPase subunit alpha-4 (Q64541; physiological direction left-to-right; experimental; PMID:20179187)
- Sus scrofa (Pig): ATP1A2, Sodium/potassium-transporting ATPase subunit alpha-2 (D2WKD8; by similarity); ATP1A1, Sodium/potassium-transporting ATPase subunit alpha-1 (P05024; experimental; PMID:18075585)
- Anguilla anguilla (European freshwater eel) (Muraena anguilla): atp1a1, Sodium/potassium-transporting ATPase subunit alpha-1 (Q92030)
- Artemia franciscana (Brine shrimp) (Artemia sanfranciscana): Sodium/potassium-transporting ATPase subunit alpha-A (P17326); Sodium/potassium-transporting ATPase subunit alpha-B (P28774)
- Bos taurus (Bovine): ATP1A2, Sodium/potassium-transporting ATPase subunit alpha-2 (A2VDL6; by similarity); ATP1A1, Sodium/potassium-transporting ATPase subunit alpha-1 (Q08DA1; by similarity)
- Canis lupus familiaris (Dog) (Canis familiaris): ATP1A1, Sodium/potassium-transporting ATPase subunit alpha-1 (P50997; by similarity)
- Catostomus commersonii (White sucker) (Cyprinus commersonnii): atp1a1, Sodium/potassium-transporting ATPase subunit alpha-1 (P25489)
- Drosophila melanogaster (Fruit fly): Atpalpha, Sodium/potassium-transporting ATPase subunit alpha (P13607; physiological direction left-to-right; curator inference; PMID:9648860)
- Equus caballus (Horse): ATP1A1, Sodium/potassium-transporting ATPase subunit alpha-1 (P18907; by similarity)
- Gallus gallus (Chicken): ATP1A1, Sodium/potassium-transporting ATPase subunit alpha-1 (P09572; by similarity); ATP1A2, Sodium/potassium-transporting ATPase subunit alpha-2 (P24797; by similarity); ATP1A3, Sodium/potassium-transporting ATPase subunit alpha-3 (P24798)
- Hydra vulgaris (Hydra) (Hydra attenuata): Sodium/potassium-transporting ATPase subunit alpha (P35317)
- Mus musculus (Mouse): Atp1a3, Sodium/potassium-transporting ATPase subunit alpha-3 (Q6PIC6); Atp1a2, Sodium/potassium-transporting ATPase subunit alpha-2 (Q6PIE5; by similarity); Atp1a1, Sodium/potassium-transporting ATPase subunit alpha-1 (Q8VDN2; by similarity); Atp1a4, Sodium/potassium-transporting ATPase subunit alpha-4 (Q9WV27; physiological direction left-to-right; by similarity); Atp12a, Potassium-transporting ATPase alpha chain 2 (Q9Z1W8; physiological direction left-to-right; by similarity)
- Oreochromis mossambicus (Mozambique tilapia) (Tilapia mossambica): atp1a3, Sodium/potassium-transporting ATPase subunit alpha-3 (P58312); atp1a1, Sodium/potassium-transporting ATPase subunit alpha-1 (Q9YH26)
- Oryctolagus cuniculus (Rabbit): ATP1A1, Sodium/potassium-transporting ATPase subunit alpha-1 (Q9N0Z6; by similarity); ATP12A, Potassium-transporting ATPase alpha chain 2 (Q9TV52; physiological direction left-to-right; by similarity)
- Ovis aries (Sheep): ATP1A1, Sodium/potassium-transporting ATPase subunit alpha-1 (P04074; by similarity)
- Pongo abelii (Sumatran orangutan) (Pongo pygmaeus abelii): ATP1A2, Sodium/potassium-transporting ATPase subunit alpha-2 (Q5RCD8; by similarity); ATP1A1, Sodium/potassium-transporting ATPase subunit alpha-1 (Q5RDR3; by similarity)
- Rhinella marina (Cane toad) (Bufo marinus): ATP1A1, Sodium/potassium-transporting ATPase subunit alpha-1 (P30714)
- Taenia solium (Pork tapeworm): Sodium/potassium-transporting ATPase subunit alpha (Q6RWA9)
- Tetronarce californica (Pacific electric ray) (Torpedo californica): Sodium/potassium-transporting ATPase subunit alpha (P05025)
- Xenopus laevis (African clawed frog): atp1a1, Sodium/potassium-transporting ATPase subunit alpha-1 (Q92123; by similarity)

Literature: PMID:1328174, PMID:11248189, PMID:26205423, PMID:2544655, PMID:2166689, PMID:35803952
